Possible Homo sapiens genes, matched automatically to the figure's text: SLC25A1, DECR1, CRPPA, ATP8A2, WDTC1, MATN1

Caption: Overview of the mevalonate-independent pathway. Interestingly, IPP (1) and DMAPP (2) are obtained in a kinetically controlled reaction.
Paper: Inhibition Studies on Enzymes Involved in Isoprenoid Biosynthesis: Focus on Two Potential Drug Targets: DXR and IDI-2 Enzymes. Jérôme de Ruyck, et al. Curr Enzym Inhib. ;7(2):10.2174/157340811796575317. PMC3856697, F3
Pathway figure: Overview of the mevalonate-independent pathway
